Glucocorticoids regulate NK cells and ILC1s functions upon MCMV infection
Neuroendocrine regulation of innate lymphoid cells. Linda Quatrini, et al. Immunol Rev. 2018 Nov;286(1):120-136. PMC6221181, Figure 1

Glucocorticoids regulate NK cells and ILC1s functions upon MCMV infection. MCMV infection induces the activation of the HPA axis: the hypothalamus produces the corticotropin‐releasing hormone (CHR), which activates the pituitary gland to release the adrenocorticotropin hormone (ACTH) which, finally, induces the secretion of glucocorticoids (GCs) into the bloodstream by the adrenal gland. Signaling transduced by different combinations of cytokines and other unidentified potential mediators in the spleen and liver microenvironment differentially cooperates with the glucocorticoid receptor (GR) to regulate transcription. As a result, the control of gene expression in NK cells and ILC1s is both tissue and cell type specific: the genes induced by the GR pathway in each cellular target are highlighted in green (Down in GRNcr1‐iCre), while the genes repressed by the GR pathway are in red (Up in GRNcr1‐iCre). The GR pathway inhibits IFN‐γ production only in NK cells in the spleen through the induction of PD1 expression. This regulation is required to prevent immunopathology in the spleen, without affecting antiviral response

Possible Homo sapiens genes, matched automatically to the figure's text: IFNG, RHPN1, TSC22D3
